iECO103_1326: Glycerophospholipid Metabolism (part 1 of 2)
Organism: Escherichia coli O103:H2 str. 12009
246 reactions and 24 genes.

- Dodecanoyl-ACP (n-C12:0ACP) + H+ + Phosphate => Acyl carrier protein + Dodecanoly-phosphate (n-C12:0) in the cytosol. Acyl-(acyl carrier protein):phosphate acyltransferase (C12:0), encoded by acpP [ECO103_1139] and plsX [ECO103_1135]. MetaNetX MNXR95395.
- Dodecanoly-phosphate (n-C12:0) + Glycerol 3-phosphate => 1-dodecanoyl-sn-glycerol 3-phosphate + H+ + Phosphate in the cytosol. Acyl-phosphate:glycerol-3-phosphate acyltransferase (C12:0), encoded by ygiH [ECO103_3739]. MetaNetX MNXR95869.
- 1-dodecanoyl-sn-glycerol 3-phosphate + Dodecanoyl-ACP (n-C12:0ACP) => Acyl carrier protein + 1,2-didodecanoyl-sn-glycerol 3-phosphate in the cytosol. 1-tetradecanoyl-sn-glycerol 3-phosphate O-acyltransferase (n-C12:0) (EC 2.3.1.51), encoded by plsC [ECO103_3699]. MetaNetX MNXR95558.
- CTP + H+ + 1,2-didodecanoyl-sn-glycerol 3-phosphate => CDP-1,2-didodecanoylglycerol + Diphosphate in the cytosol. CDP-diacylglycerol synthetase (n-C12:0) (EC 2.7.7.41), encoded by cdsA [ECO103_0173]. MetaNetX MNXR97154.
- CDP-1,2-didodecanoylglycerol + H2O => CMP + 2 H+ + 1,2-didodecanoyl-sn-glycerol 3-phosphate in the cytosol. CDP-Diacylglycerol pyrophostatase (n-C12:0) (EC 3.6.1.26), encoded by cdh [ECO103_4610]. MetaNetX MNXR96500.
- H2O + 1,2-didodecanoyl-sn-glycerol 3-phosphate => 1,2-Diacyl-sn-glycerol (didodecanoyl, n-C12:0) + Phosphate in the cytosol. Phosphatidate phosphatase (n-C12:0), encoded by pgpB [ECO103_1441]. MetaNetX MNXR102347.
- 1,2-Diacyl-sn-glycerol (didodecanoyl, n-C12:0) + ATP => ADP + H+ + 1,2-didodecanoyl-sn-glycerol 3-phosphate in the cytosol. Diacylglycerol kinase (n-C12:0), encoded by dgkA [ECO103_4791]. MetaNetX MNXR97091.
- CDP-1,2-didodecanoylglycerol + Glycerol 3-phosphate => CMP + H+ + Phosphatidylglycerophosphate (didodecanoyl, n-C12:0) in the cytosol. Phosphatidylglycerol synthase (n-C12:0) (EC 2.7.8.5), encoded by pgsA [ECO103_2168]. MetaNetX MNXR102589.
- H2O + Phosphatidylglycerophosphate (didodecanoyl, n-C12:0) => Phosphatidylglycerol (didodecanoyl, n-C12:0) + Phosphate in the cytosol. Phosphatidylglycerol phosphate phosphatase (n-C14:0) (EC 3.1.3.27), encoded by pgpB [ECO103_1441] or pgpA [ECO103_0392]. MetaNetX MNXR102560.
- 2-Acyl-sn-glycero-3-phosphoethanolamine (n-C12:0) + Phosphatidylglycerol (didodecanoyl, n-C12:0) => Acyl phosphatidylglycerol (n-C12:0) + Sn-Glycero-3-phosphoethanolamine in the cytosol. Lysophospholipase L2 (acyltransferase, 2-acyl-glycerophosphoethanolamine, n-C12:0), encoded by pldB [ECO103_4338]. MetaNetX MNXR101169.
- Sn-Glycero-3-phosphoethanolamine + H2O => Ethanolamine + Glycerol 3-phosphate + H+ in the cytosol. Glycerophosphodiester phosphodiesterase (Glycerophosphoethanolamine) (EC 3.1.4.46, 3.1.4.2), encoded by ugpQ [ECO103_4169]. Rhea 29320, 29322; KEGG R01470; MetaNetX MNXR100411.
- Glycerol 3-phosphate + Tetradecanoyl-phosphate (n-C14:0) => 1-tetradecanoyl-sn-glycerol 3-phosphate + H+ + Phosphate in the cytosol. Acyl-phosphate:glycerol-3-phosphate acyltransferase (C14:0), encoded by ygiH [ECO103_3739]. MetaNetX MNXR95870.
- 1-tetradecanoyl-sn-glycerol 3-phosphate + Myristoyl-ACP (n-C14:0ACP) => Acyl carrier protein + 1,2-ditetradecanoyl-sn-glycerol 3-phosphate in the cytosol. 1-tetradecanoyl-sn-glycerol 3-phosphate O-acyltransferase (n-C14:0) (EC 2.3.1.51), encoded by plsC [ECO103_3699]. MetaNetX MNXR95559.
- CTP + H+ + 1,2-ditetradecanoyl-sn-glycerol 3-phosphate => CDP-1,2-ditetradecanoylglycerol + Diphosphate in the cytosol. CDP-diacylglycerol synthetase (n-C14:0) (EC 2.7.7.41), encoded by cdsA [ECO103_0173]. MetaNetX MNXR97155.
- CDP-1,2-ditetradecanoylglycerol + H2O => CMP + 2 H+ + 1,2-ditetradecanoyl-sn-glycerol 3-phosphate in the cytosol. CDP-Diacylglycerol pyrophostatase (n-C14:0) (EC 3.6.1.26), encoded by cdh [ECO103_4610]. MetaNetX MNXR96501.
- H2O + 1,2-ditetradecanoyl-sn-glycerol 3-phosphate => 1,2-Diacyl-sn-glycerol (ditetradecanoyl, n-C14:0) + Phosphate in the cytosol. Phosphatidate phosphatase (n-C14:0), encoded by pgpB [ECO103_1441]. MetaNetX MNXR102348.
- 1,2-Diacyl-sn-glycerol (ditetradecanoyl, n-C14:0) + ATP => ADP + H+ + 1,2-ditetradecanoyl-sn-glycerol 3-phosphate in the cytosol. Diacylglycerol kinase (n-C14:0), encoded by dgkA [ECO103_4791]. MetaNetX MNXR97092.
- CDP-1,2-ditetradecanoylglycerol + Glycerol 3-phosphate => CMP + H+ + Phosphatidylglycerophosphate (ditetradecanoyl, n-C14:0) in the cytosol. Phosphatidylglycerol synthase (n-C14:0), encoded by pgsA [ECO103_2168]. MetaNetX MNXR102590.
- H2O + Phosphatidylglycerophosphate (ditetradecanoyl, n-C14:0) => Phosphatidylglycerol (ditetradecanoyl, n-C14:0) + Phosphate in the cytosol. Phosphatidylglycerol phosphate phosphatase (n-C14:0), encoded by pgpB [ECO103_1441] or pgpA [ECO103_0392]. MetaNetX MNXR102561.
- 2-Acyl-sn-glycero-3-phosphoethanolamine (n-C14:0) + Phosphatidylglycerol (ditetradecanoyl, n-C14:0) => Acyl phosphatidylglycerol (n-C14:0) + Sn-Glycero-3-phosphoethanolamine in the cytosol. Lysophospholipase L2 (acyltransferase, 2-acyl-glycerophosphoethanolamine, n-C14:0), encoded by pldB [ECO103_4338]. MetaNetX MNXR101170.
- 2-Acyl-sn-glycero-3-phosphoglycerol (n-C14:0) + Phosphatidylglycerol (ditetradecanoyl, n-C14:0) => Acyl phosphatidylglycerol (n-C14:0) + Glycerophosphoglycerol in the cytosol. Lysophospholipase L2 (acyltransferase, 2-acyl-glycerophosphoglycerol, n-C14:0), encoded by pldB [ECO103_4338]. MetaNetX MNXR101177.
- Glycerophosphoglycerol + H2O => Glycerol 3-phosphate + Glycerol + H+ in the cytosol. Glycerophosphodiester phosphodiesterase (Glycerophosphoglycerol) (EC 3.1.4.46), encoded by ugpQ [ECO103_4169]. MetaNetX MNXR100413.
- Glycerol 3-phosphate + Tetradecanoyl-phosphate (n-C14:1) => 1-tetradec-7-enoyl-sn-glycerol 3-phosphate + H+ + Phosphate in the cytosol. Acyl-phosphate:glycerol-3-phosphate acyltransferase (C14:1), encoded by ygiH [ECO103_3739]. MetaNetX MNXR95871.
- 1-tetradec-7-enoyl-sn-glycerol 3-phosphate + Cis-tetradec-7-enoyl-[acyl-carrier protein] (n-C14:1) => Acyl carrier protein + 1,2-ditetradec-7-enoyl-sn-glycerol 3-phosphate in the cytosol. 1-tetradec-7-enoyl-sn-glycerol 3-phosphate O-acyltransferase (n-C14:1) (EC 2.3.1.51), encoded by plsC [ECO103_3699]. MetaNetX MNXR95560.
- CTP + H+ + 1,2-ditetradec-7-enoyl-sn-glycerol 3-phosphate => CDP-1,2-ditetradec-7-enoylglycerol + Diphosphate in the cytosol. CDP-diacylglycerol synthetase (n-C14:1) (EC 2.7.7.41), encoded by cdsA [ECO103_0173]. MetaNetX MNXR97156.
- CDP-1,2-ditetradec-7-enoylglycerol + H2O => CMP + 2 H+ + 1,2-ditetradec-7-enoyl-sn-glycerol 3-phosphate in the cytosol. CDP-Diacylglycerol pyrophostatase (n-C14:1) (EC 3.6.1.26), encoded by cdh [ECO103_4610]. MetaNetX MNXR96502.
- H2O + 1,2-ditetradec-7-enoyl-sn-glycerol 3-phosphate => 1,2-Diacyl-sn-glycerol (ditetradec-7-enoyl, n-C14:1) + Phosphate in the cytosol. Phosphatidate phosphatase (n-C14:1), encoded by pgpB [ECO103_1441]. MetaNetX MNXR102349.
- 1,2-Diacyl-sn-glycerol (ditetradec-7-enoyl, n-C14:1) + ATP => ADP + H+ + 1,2-ditetradec-7-enoyl-sn-glycerol 3-phosphate in the cytosol. Diacylglycerol kinase (n-C14:1), encoded by dgkA [ECO103_4791]. MetaNetX MNXR97093.
- CDP-1,2-ditetradec-7-enoylglycerol + Glycerol 3-phosphate => CMP + H+ + Phosphatidylglycerophosphate (ditetradec-7-enoyl, n-C14:1) in the cytosol. Phosphatidylglycerol synthase (n-C14:1), encoded by pgsA [ECO103_2168]. MetaNetX MNXR102591.
- H2O + Phosphatidylglycerophosphate (ditetradec-7-enoyl, n-C14:1) => Phosphatidylglycerol (ditetradec-7-enoyl, n-C14:1) + Phosphate in the cytosol. Phosphatidylglycerol phosphate phosphatase (n-C14:1), encoded by pgpB [ECO103_1441] or pgpA [ECO103_0392]. MetaNetX MNXR102562.
- 2-Acyl-sn-glycero-3-phosphoethanolamine (n-C14:1) + Phosphatidylglycerol (ditetradec-7-enoyl, n-C14:1) => Acyl phosphatidylglycerol (n-C14:1) + Sn-Glycero-3-phosphoethanolamine in the cytosol. Lysophospholipase L2 (acyltransferase, 2-acyl-glycerophosphoethanolamine, n-C14:1), encoded by pldB [ECO103_4338]. MetaNetX MNXR101171.
- 2-Acyl-sn-glycero-3-phosphoglycerol (n-C14:1) + Phosphatidylglycerol (ditetradec-7-enoyl, n-C14:1) => Acyl phosphatidylglycerol (n-C14:1) + Glycerophosphoglycerol in the cytosol. Lysophospholipase L2 (acyltransferase, 2-acyl-glycerophosphoglycerol, n-C14:1), encoded by pldB [ECO103_4338]. MetaNetX MNXR101178.
- CDP-1,2-ditetradec-7-enoylglycerol + L-Serine => CMP + H+ + Phosphatidylserine (ditetradec-7-enoyl, n-C14:1) in the cytosol. Phosphatidylserine syntase (n-C14:1), encoded by pssA [ECO103_3164]. MetaNetX MNXR103268.
- H+ + Phosphatidylserine (ditetradec-7-enoyl, n-C14:1) => CO2 + Phosphatidylethanolamine (ditetradec-7-enoyl, n-C14:1) in the cytosol. Phosphatidylserine decarboxylase (n-C14:1), encoded by psd [ECO103_4956]. MetaNetX MNXR103231.
- Glycerol 3-phosphate + Hexadecanoyl-phosphate (n-C16:0) => 1-hexadecanoyl-sn-glycerol 3-phosphate + H+ + Phosphate in the cytosol. Acyl-phosphate:glycerol-3-phosphate acyltransferase (C16:0), encoded by ygiH [ECO103_3739]. MetaNetX MNXR95872.
- 1-hexadecanoyl-sn-glycerol 3-phosphate + Palmitoyl-ACP (n-C16:0ACP) => Acyl carrier protein + 1,2-dihexadecanoyl-sn-glycerol 3-phosphate in the cytosol. 1-hexadecanoyl-sn-glycerol 3-phosphate O-acyltransferase (n-C16:0) (EC 2.3.1.51), encoded by plsC [ECO103_3699]. MetaNetX MNXR95561.
- CTP + H+ + 1,2-dihexadecanoyl-sn-glycerol 3-phosphate => CDP-1,2-dihexadecanoylglycerol + Diphosphate in the cytosol. CDP-diacylglycerol synthetase (n-C16:0) (EC 2.7.7.41), encoded by cdsA [ECO103_0173]. MetaNetX MNXR97157.
- CDP-1,2-dihexadecanoylglycerol + H2O => CMP + 2 H+ + 1,2-dihexadecanoyl-sn-glycerol 3-phosphate in the cytosol. CDP-Diacylglycerol pyrophostatase (n-C16:0) (EC 3.6.1.26), encoded by cdh [ECO103_4610]. MetaNetX MNXR96503.
- H2O + 1,2-dihexadecanoyl-sn-glycerol 3-phosphate => 1,2-Diacyl-sn-glycerol (dihexadecanoyl, n-C16:0) + Phosphate in the cytosol. Phosphatidate phosphatase (n-C16:0) (EC 3.1.3.4), encoded by pgpB [ECO103_1441]. MetaNetX MNXR102350.
- 1,2-Diacyl-sn-glycerol (dihexadecanoyl, n-C16:0) + ATP => ADP + H+ + 1,2-dihexadecanoyl-sn-glycerol 3-phosphate in the cytosol. Diacylglycerol kinase (n-C16:0) (EC 2.7.1.107), encoded by dgkA [ECO103_4791]. MetaNetX MNXR97094.
- CDP-1,2-dihexadecanoylglycerol + Glycerol 3-phosphate => CMP + H+ + Phosphatidylglycerophosphate (dihexadecanoyl, n-C16:0) in the cytosol. Phosphatidylglycerol synthase (n-C16:0) (EC 2.7.8.5), encoded by pgsA [ECO103_2168]. MetaNetX MNXR102592.
- H2O + Phosphatidylglycerophosphate (dihexadecanoyl, n-C16:0) => Phosphatidylglycerol (dihexadecanoyl, n-C16:0) + Phosphate in the cytosol. Phosphatidylglycerol phosphate phosphatase (n-C16:0) (EC 3.1.3.27), encoded by pgpA [ECO103_0392] or pgpB [ECO103_1441]. MetaNetX MNXR102563.
- 2-Acyl-sn-glycero-3-phosphoethanolamine (n-C16:0) + Phosphatidylglycerol (dihexadecanoyl, n-C16:0) => Acyl phosphatidylglycerol (n-C16:0) + Sn-Glycero-3-phosphoethanolamine in the cytosol. Lysophospholipase L2 (acyltransferase, 2-acyl-glycerophosphoethanolamine, n-C16:0), encoded by pldB [ECO103_4338]. MetaNetX MNXR101172.
- 2-Acyl-sn-glycero-3-phosphoglycerol (n-C16:0) + Phosphatidylglycerol (dihexadecanoyl, n-C16:0) => Acyl phosphatidylglycerol (n-C16:0) + Glycerophosphoglycerol in the cytosol. Lysophospholipase L2 (acyltransferase, 2-acyl-glycerophosphoglycerol, n-C16:0), encoded by pldB [ECO103_4338]. MetaNetX MNXR101179.
- CDP-1,2-dihexadecanoylglycerol + L-Serine => CMP + H+ + Phosphatidylserine (dihexadecanoyl, n-C16:0) in the cytosol. Phosphatidylserine syntase (n-C16:0) (EC 2.7.8.8), encoded by pssA [ECO103_3164]. MetaNetX MNXR103269.
- H+ + Phosphatidylserine (dihexadecanoyl, n-C16:0) => CO2 + Phosphatidylethanolamine (dihexadecanoyl, n-C16:0) in the cytosol. Phosphatidylserine decarboxylase (n-C16:0) (EC 4.1.1.65), encoded by psd [ECO103_4956]. MetaNetX MNXR103232.
- Glycerol 3-phosphate + Hexadecanoyl-phosphate (n-C16:1) => 1-hexadec-9-enoyl-sn-glycerol 3-phosphate + H+ + Phosphate in the cytosol. Acyl-phosphate:glycerol-3-phosphate acyltransferase (C16:1), encoded by ygiH [ECO103_3739]. MetaNetX MNXR95873.
- 1-hexadec-9-enoyl-sn-glycerol 3-phosphate + Cis-hexadec-9-enoyl-[acyl-carrier protein] (n-C16:1) => Acyl carrier protein + 1,2-dihexadec-9-enoyl-sn-glycerol 3-phosphate in the cytosol. 1-hexadec-7-enoyl-sn-glycerol 3-phosphate O-acyltransferase (n-C16:1) (EC 2.3.1.51), encoded by plsC [ECO103_3699]. MetaNetX MNXR95564.
- CTP + H+ + 1,2-dihexadec-9-enoyl-sn-glycerol 3-phosphate => CDP-1,2-dihexadec-9-enoylglycerol + Diphosphate in the cytosol. CDP-diacylglycerol synthetase (n-C16:1) (EC 2.7.7.41), encoded by cdsA [ECO103_0173]. MetaNetX MNXR97159.
- CDP-1,2-dihexadec-9-enoylglycerol + H2O => CMP + 2 H+ + 1,2-dihexadec-9-enoyl-sn-glycerol 3-phosphate in the cytosol. CDP-Diacylglycerol pyrophostatase (n-C16:1) (EC 3.6.1.26), encoded by cdh [ECO103_4610]. MetaNetX MNXR96505.
- H2O + 1,2-dihexadec-9-enoyl-sn-glycerol 3-phosphate => 1,2-Diacyl-sn-glycerol (dihexadec-9-enoyl, n-C16:1) + Phosphate in the cytosol. Phosphatidate phosphatase (n-C16:1), encoded by pgpB [ECO103_1441]. MetaNetX MNXR102353.
- 1,2-Diacyl-sn-glycerol (dihexadec-9-enoyl, n-C16:1) + ATP => ADP + H+ + 1,2-dihexadec-9-enoyl-sn-glycerol 3-phosphate in the cytosol. Diacylglycerol kinase (n-C16:1), encoded by dgkA [ECO103_4791]. MetaNetX MNXR97097.
- CDP-1,2-dihexadec-9-enoylglycerol + Glycerol 3-phosphate => CMP + H+ + Phosphatidylglycerophosphate (dihexadec-9-enoyl, n-C16:1) in the cytosol. Phosphatidylglycerol synthase (n-C16:1) (EC 2.7.8.5), encoded by pgsA [ECO103_2168]. MetaNetX MNXR102594.
- H2O + Phosphatidylglycerophosphate (dihexadec-9-enoyl, n-C16:1) => Phosphatidylglycerol (dihexadec-9-enoyl, n-C16:1) + Phosphate in the cytosol. Phosphatidylglycerol phosphate phosphatase (n-C16:1) (EC 3.1.3.27), encoded by pgpB [ECO103_1441] or pgpA [ECO103_0392]. MetaNetX MNXR102565.
- 2 S-Adenosyl-L-methionine + Phosphatidylglycerol (dihexadec-9-enoyl, n-C16:1) => 2 S-Adenosyl-L-homocysteine + Cyclopropane phosphatidylglycerol (dihexadec-9,10-cyclo-anoyl, n-C16:0 cyclo) + 2 H+ in the cytosol. Cyclopropane fatty acid synthase (Phosphatidylglycerol, n-C16:0) (EC 2.1.1.79), encoded by cfa [ECO103_1803]. MetaNetX MNXR96653.
- 2-Acyl-sn-glycero-3-phosphoethanolamine (n-C16:1) + Phosphatidylglycerol (dihexadec-9-enoyl, n-C16:1) => Acyl phosphatidylglycerol (n-C16:1) + Sn-Glycero-3-phosphoethanolamine in the cytosol. Lysophospholipase L2 (acyltransferase, 2-acyl-glycerophosphoethanolamine, n-C16:1), encoded by pldB [ECO103_4338]. MetaNetX MNXR101173.
- 2-Acyl-sn-glycero-3-phosphoglycerol (n-C16:1) + Phosphatidylglycerol (dihexadec-9-enoyl, n-C16:1) => Acyl phosphatidylglycerol (n-C16:1) + Glycerophosphoglycerol in the cytosol. Lysophospholipase L2 (acyltransferase, 2-acyl-glycerophosphoglycerol, n-C16:1), encoded by pldB [ECO103_4338]. MetaNetX MNXR101180.
- CDP-1,2-dihexadec-9-enoylglycerol + L-Serine => CMP + H+ + Phosphatidylserine (dihexadec-9-enoyl, n-C16:1) in the cytosol. Phosphatidylserine syntase (n-C16:1) (EC 2.7.8.8), encoded by pssA [ECO103_3164]. MetaNetX MNXR103270.
- H+ + Phosphatidylserine (dihexadec-9-enoyl, n-C16:1) => CO2 + Phosphatidylethanolamine (dihexadec-9enoyl, n-C16:1) in the cytosol. Phosphatidylserine decarboxylase (n-C16:1) (EC 4.1.1.65), encoded by psd [ECO103_4956]. MetaNetX MNXR103233.
- 2 S-Adenosyl-L-methionine + Phosphatidylethanolamine (dihexadec-9enoyl, n-C16:1) => 2 S-Adenosyl-L-homocysteine + Cyclopropane phosphatidylethanolamine (dihexadec-9,10-cyclo-anoyl, n-C16:0 cyclo) + 2 H+ in the cytosol. Cyclopropane fatty acid synthase (Phosphatidylethanolamine, n-C16:0) (EC 2.1.1.79), encoded by cfa [ECO103_1803]. MetaNetX MNXR96652.
- Glycerol 3-phosphate + Octadecanoyl-phosphate (n-C18:0) => 1-octadecanoyl-sn-glycerol 3-phosphate + H+ + Phosphate in the cytosol. Acyl-phosphate:glycerol-3-phosphate acyltransferase (C18:0), encoded by ygiH [ECO103_3739]. MetaNetX MNXR95874.
- 1-octadecanoyl-sn-glycerol 3-phosphate + Octadecanoyl-ACP (n-C18:0ACP) => Acyl carrier protein + 1,2-dioctadecanoyl-sn-glycerol 3-phosphate in the cytosol. 1-octadecanoyl-sn-glycerol 3-phosphate O-acyltransferase (n-C18:0) (EC 2.3.1.51), encoded by plsC [ECO103_3699]. MetaNetX MNXR95565.
- CTP + H+ + 1,2-dioctadecanoyl-sn-glycerol 3-phosphate => CDP-1,2-dioctadecanoylglycerol + Diphosphate in the cytosol. CDP-diacylglycerol synthetase (n-C18:0) (EC 2.7.7.41), encoded by cdsA [ECO103_0173]. MetaNetX MNXR97160.
- CDP-1,2-dioctadecanoylglycerol + H2O => CMP + 2 H+ + 1,2-dioctadecanoyl-sn-glycerol 3-phosphate in the cytosol. CDP-Diacylglycerol pyrophostatase (n-C18:0) (EC 3.6.1.26), encoded by cdh [ECO103_4610]. MetaNetX MNXR96506.
- H2O + 1,2-dioctadecanoyl-sn-glycerol 3-phosphate => 1,2-Diacyl-sn-glycerol (dioctadecanoyl, n-C18:0) + Phosphate in the cytosol. Phosphatidate phosphatase (n-C18:0), encoded by pgpB [ECO103_1441]. MetaNetX MNXR102354.
- 1,2-Diacyl-sn-glycerol (dioctadecanoyl, n-C18:0) + ATP => ADP + H+ + 1,2-dioctadecanoyl-sn-glycerol 3-phosphate in the cytosol. Diacylglycerol kinase (n-C18:0), encoded by dgkA [ECO103_4791]. MetaNetX MNXR97098.
- CDP-1,2-dioctadecanoylglycerol + Glycerol 3-phosphate => CMP + H+ + Phosphatidylglycerophosphate (dioctadecanoyl, n-C18:0) in the cytosol. Phosphatidylglycerol synthase (n-C18:0) (EC 2.7.8.5), encoded by pgsA [ECO103_2168]. MetaNetX MNXR102595.
- H2O + Phosphatidylglycerophosphate (dioctadecanoyl, n-C18:0) => Phosphatidylglycerol (dioctadecanoyl, n-C18:0) + Phosphate in the cytosol. Phosphatidylglycerol phosphate phosphatase (n-C18:0) (EC 3.1.3.27), encoded by pgpA [ECO103_0392] or pgpB [ECO103_1441]. MetaNetX MNXR102566.
- 2-Acyl-sn-glycero-3-phosphoethanolamine (n-C18:0) + Phosphatidylglycerol (dioctadecanoyl, n-C18:0) => Acyl phosphatidylglycerol (n-C18:0) + Sn-Glycero-3-phosphoethanolamine in the cytosol. Lysophospholipase L2 (acyltransferase, 2-acyl-glycerophosphoethanolamine, n-C18:0), encoded by pldB [ECO103_4338]. MetaNetX MNXR101174.
- 2-Acyl-sn-glycero-3-phosphoglycerol (n-C18:0) + Phosphatidylglycerol (dioctadecanoyl, n-C18:0) => Acyl phosphatidylglycerol (n-C18:0) + Glycerophosphoglycerol in the cytosol. Lysophospholipase L2 (acyltransferase, 2-acyl-glycerophosphoglycerol, n-C18:0), encoded by pldB [ECO103_4338]. MetaNetX MNXR101181.
- CDP-1,2-dioctadecanoylglycerol + L-Serine => CMP + H+ + Phosphatidylserine (dioctadecanoyl, n-C18:0) in the cytosol. Phosphatidylserine syntase (n-C18:0) (EC 2.7.8.8), encoded by pssA [ECO103_3164]. MetaNetX MNXR103271.
- H+ + Phosphatidylserine (dioctadecanoyl, n-C18:0) => CO2 + Phosphatidylethanolamine (dioctadecanoyl, n-C18:0) in the cytosol. Phosphatidylserine decarboxylase (n-C18:0) (EC 4.1.1.65), encoded by psd [ECO103_4956]. MetaNetX MNXR103234.
- Glycerol 3-phosphate + Octadecanoyl-phosphate (n-C18:1) => 1-octadec-11-enoyl-sn-glycerol 3-phosphate + H+ + Phosphate in the cytosol. Acyl-phosphate:glycerol-3-phosphate acyltransferase (C18:1), encoded by ygiH [ECO103_3739]. MetaNetX MNXR95875.
- 1-octadec-11-enoyl-sn-glycerol 3-phosphate + Cis-octadec-11-enoyl-[acyl-carrier protein] (n-C18:1) => Acyl carrier protein + 1,2-dioctadec-11-enoyl-sn-glycerol 3-phosphate in the cytosol. 1-octadec-7-enoyl-sn-glycerol 3-phosphate O-acyltransferase (n-C18:1) (EC 2.3.1.51), encoded by plsC [ECO103_3699]. MetaNetX MNXR95567.
- CTP + H+ + 1,2-dioctadec-11-enoyl-sn-glycerol 3-phosphate => CDP-1,2-dioctadec-11-enoylglycerol + Diphosphate in the cytosol. CDP-diacylglycerol synthetase (n-C18:1) (EC 2.7.7.41), encoded by cdsA [ECO103_0173]. MetaNetX MNXR97161.
- CDP-1,2-dioctadec-11-enoylglycerol + H2O => CMP + 2 H+ + 1,2-dioctadec-11-enoyl-sn-glycerol 3-phosphate in the cytosol. CDP-Diacylglycerol pyrophostatase (n-C18:1) (EC 3.6.1.26), encoded by cdh [ECO103_4610]. MetaNetX MNXR96507.
- H2O + 1,2-dioctadec-11-enoyl-sn-glycerol 3-phosphate => 1,2-Diacyl-sn-glycerol (dioctadec-11-enoyl, n-C18:1) + Phosphate in the cytosol. Phosphatidate phosphatase (n-C18:1), encoded by pgpB [ECO103_1441]. MetaNetX MNXR102356.
- 1,2-Diacyl-sn-glycerol (dioctadec-11-enoyl, n-C18:1) + ATP => ADP + H+ + 1,2-dioctadec-11-enoyl-sn-glycerol 3-phosphate in the cytosol. Diacylglycerol kinase (n-C18:1), encoded by dgkA [ECO103_4791]. MetaNetX MNXR97100.
- CDP-1,2-dioctadec-11-enoylglycerol + Glycerol 3-phosphate => CMP + H+ + Phosphatidylglycerophosphate (dioctadec-11-enoyl, n-C18:1) in the cytosol. Phosphatidylglycerol synthase (n-C18:1) (EC 2.7.8.5), encoded by pgsA [ECO103_2168]. MetaNetX MNXR102596.
- H2O + Phosphatidylglycerophosphate (dioctadec-11-enoyl, n-C18:1) => Phosphatidylglycerol (dioctadec-11-enoyl, n-C18:1) + Phosphate in the cytosol. Phosphatidylglycerol phosphate phosphatase (n-C18:1) (EC 3.1.3.27), encoded by pgpB [ECO103_1441] or pgpA [ECO103_0392]. MetaNetX MNXR102567.
- 2 S-Adenosyl-L-methionine + Phosphatidylglycerol (dioctadec-11-enoyl, n-C18:1) => 2 S-Adenosyl-L-homocysteine + Cyclopropane phosphatidylglycerol (dioctadec-11,12-cyclo-anoyl, n-C18:0 cyclo) + 2 H+ in the cytosol. Cyclopropane fatty acid synthase (Phosphatidylglycerol, n-C18:0) (EC 2.1.1.79), encoded by cfa [ECO103_1803]. MetaNetX MNXR96655.
- 2-Acyl-sn-glycero-3-phosphoethanolamine (n-C18:1) + Phosphatidylglycerol (dioctadec-11-enoyl, n-C18:1) => Acyl phosphatidylglycerol (n-C18:1) + Sn-Glycero-3-phosphoethanolamine in the cytosol. Lysophospholipase L2 (acyltransferase, 2-acyl-glycerophosphoethanolamine, n-C18:1), encoded by pldB [ECO103_4338]. MetaNetX MNXR101175.
- 2-Acyl-sn-glycero-3-phosphoglycerol (n-C18:1) + Phosphatidylglycerol (dioctadec-11-enoyl, n-C18:1) => Acyl phosphatidylglycerol (n-C18:1) + Glycerophosphoglycerol in the cytosol. Lysophospholipase L2 (acyltransferase, 2-acyl-glycerophosphoglycerol, n-C18:1), encoded by pldB [ECO103_4338]. MetaNetX MNXR101182.
- CDP-1,2-dioctadec-11-enoylglycerol + L-Serine => CMP + H+ + Phosphatidylserine (dioctadec-11-enoyl, n-C18:1) in the cytosol. Phosphatidylserine syntase (n-C18:1) (EC 2.7.8.8), encoded by pssA [ECO103_3164]. MetaNetX MNXR103272.
- H+ + Phosphatidylserine (dioctadec-11-enoyl, n-C18:1) => CO2 + Phosphatidylethanolamine (dioctadec-11-enoyl, n-C18:1) in the cytosol. Phosphatidylserine decarboxylase (n-C18:1) (EC 4.1.1.65), encoded by psd [ECO103_4956]. MetaNetX MNXR103235.
- 2 S-Adenosyl-L-methionine + Phosphatidylethanolamine (dioctadec-11-enoyl, n-C18:1) => 2 S-Adenosyl-L-homocysteine + Cyclopropane phosphatidylethanolamine (dioctadec-11,12-cyclo-anoyl, n-C18:0 cyclo) + 2 H+ in the cytosol. Cyclopropane fatty acid synthase (Phosphatidylethanolamine, n-C18:0) (EC 2.1.1.79), encoded by cfa [ECO103_1803]. MetaNetX MNXR96654.
- Dodecanoyl-ACP (n-C12:0ACP) + Glycerol 3-phosphate => 1-dodecanoyl-sn-glycerol 3-phosphate + Acyl carrier protein in the cytosol. Glycerol-3-phosphate acyltransferase (C12:0) (EC 2.3.1.15), encoded by acpP [ECO103_1139] and plsB [ECO103_4790]. MetaNetX MNXR99854.
- Glycerol 3-phosphate + Myristoyl-ACP (n-C14:0ACP) => 1-tetradecanoyl-sn-glycerol 3-phosphate + Acyl carrier protein in the cytosol. Glycerol-3-phosphate acyltransferase (C14:0) (EC 2.3.1.15), encoded by acpP [ECO103_1139] and plsB [ECO103_4790]. MetaNetX MNXR99855.
- Glycerol 3-phosphate + Cis-tetradec-7-enoyl-[acyl-carrier protein] (n-C14:1) => 1-tetradec-7-enoyl-sn-glycerol 3-phosphate + Acyl carrier protein in the cytosol. Glycerol-3-phosphate acyltransferase (C14:1) (EC 2.3.1.15), encoded by acpP [ECO103_1139] and plsB [ECO103_4790]. MetaNetX MNXR99856.
- Glycerol 3-phosphate + Palmitoyl-ACP (n-C16:0ACP) => 1-hexadecanoyl-sn-glycerol 3-phosphate + Acyl carrier protein in the cytosol. Glycerol-3-phosphate acyltransferase (C16:0) (EC 2.3.1.15), encoded by acpP [ECO103_1139] and plsB [ECO103_4790]. MetaNetX MNXR99857.
- Glycerol 3-phosphate + Cis-hexadec-9-enoyl-[acyl-carrier protein] (n-C16:1) => 1-hexadec-9-enoyl-sn-glycerol 3-phosphate + Acyl carrier protein in the cytosol. Glycerol-3-phosphate acyltransferase (C16:1) (EC 2.3.1.15), encoded by acpP [ECO103_1139] and plsB [ECO103_4790]. MetaNetX MNXR99859.
- Glycerol 3-phosphate + Octadecanoyl-ACP (n-C18:0ACP) => 1-octadecanoyl-sn-glycerol 3-phosphate + Acyl carrier protein in the cytosol. Glycerol-3-phosphate acyltransferase (C18:0) (EC 2.3.1.15), encoded by acpP [ECO103_1139] and plsB [ECO103_4790]. MetaNetX MNXR99860.
- Glycerol 3-phosphate + Cis-octadec-11-enoyl-[acyl-carrier protein] (n-C18:1) => 1-octadec-11-enoyl-sn-glycerol 3-phosphate + Acyl carrier protein in the cytosol. Glycerol-3-phosphate acyltransferase (C18:1) (EC 2.3.1.15), encoded by acpP [ECO103_1139] and plsB [ECO103_4790]. MetaNetX MNXR99862.
- CDP-1,2-ditetradecanoylglycerol + L-Serine => CMP + H+ + Phosphatidylserine (ditetradecanoyl, n-C14:0) in the cytosol. Phosphatidylserine syntase (n-C14:0), encoded by pssA [ECO103_3164]. MetaNetX MNXR103267.
- H+ + Phosphatidylserine (ditetradecanoyl, n-C14:0) => CO2 + Phosphatidylethanolamine (ditetradecanoyl, n-C14:0) in the cytosol. Phosphatidylserine decarboxylase (n-C14:0), encoded by psd [ECO103_4956]. MetaNetX MNXR103230.
- 2-Acyl-sn-glycero-3-phosphoglycerol (n-C12:0) + Phosphatidylglycerol (didodecanoyl, n-C12:0) => Acyl phosphatidylglycerol (n-C12:0) + Glycerophosphoglycerol in the cytosol. Lysophospholipase L2 (acyltransferase, 2-acyl-glycerophosphoglycerol, n-C12:0), encoded by pldB [ECO103_4338]. MetaNetX MNXR101176.
- CDP-1,2-didodecanoylglycerol + L-Serine => CMP + H+ + Phosphatidylserine (didodecanoyl, n-C12:0) in the cytosol. Phosphatidylserine syntase (n-C12:0) (EC 2.7.8.8), encoded by pssA [ECO103_3164]. MetaNetX MNXR103266.
- H+ + Phosphatidylserine (didodecanoyl, n-C12:0) => CO2 + Phosphatidylethanolamine (didodecanoyl, n-C12:0) in the cytosol. Phosphatidylserine decarboxylase (n-C12:0) (EC 4.1.1.65), encoded by psd [ECO103_4956]. MetaNetX MNXR103229.
- Dodecanoly-phosphate (n-C12:0) + H2O => Dodecanoate (n-C12:0) + 2 H+ + Phosphate in the cytosol. Acylphosphatase (C12:0), encoded by yccX [ECO103_1014]. MetaNetX MNXR95876.
- 2-Acyl-sn-glycero-3-phosphoethanolamine (n-C12:0) + ATP + Dodecanoate (n-C12:0) => AMP + Phosphatidylethanolamine (didodecanoyl, n-C12:0) + Diphosphate in the cytosol. 2-acyl-glycerophospho-ethanolamine acyltransferase (n-C12:0), encoded by aas [ECO103_3396]. MetaNetX MNXR94757.
- 2-Acyl-sn-glycero-3-phosphoglycerol (n-C12:0) + ATP + Dodecanoate (n-C12:0) => AMP + Phosphatidylglycerol (didodecanoyl, n-C12:0) + Diphosphate in the cytosol. 2-acyl-glycerophospho-glycerol acyltransferase (n-C12:0), encoded by aas [ECO103_3396]. MetaNetX MNXR94771.
- H+ + Myristoyl-ACP (n-C14:0ACP) + Phosphate => Acyl carrier protein + Tetradecanoyl-phosphate (n-C14:0) in the cytosol. Acyl-(acyl carrier protein):phosphate acyltransferase (C14:0), encoded by acpP [ECO103_1139] and plsX [ECO103_1135]. MetaNetX MNXR95396.
- H2O + Tetradecanoyl-phosphate (n-C14:0) => 2 H+ + Phosphate + Tetradecanoate (n-C14:0) in the cytosol. Acylphosphatase (C14:0), encoded by yccX [ECO103_1014]. MetaNetX MNXR95877.
- 2-Acyl-sn-glycero-3-phosphoethanolamine (n-C14:0) + ATP + Tetradecanoate (n-C14:0) => AMP + Phosphatidylethanolamine (ditetradecanoyl, n-C14:0) + Diphosphate in the cytosol. 2-acyl-glycerophospho-ethanolamine acyltransferase (n-C14:0), encoded by aas [ECO103_3396]. MetaNetX MNXR94758.
- 2-Acyl-sn-glycero-3-phosphoglycerol (n-C14:0) + ATP + Tetradecanoate (n-C14:0) => AMP + Phosphatidylglycerol (ditetradecanoyl, n-C14:0) + Diphosphate in the cytosol. 2-acyl-glycerophospho-glycerol acyltransferase (n-C14:0), encoded by aas [ECO103_3396]. MetaNetX MNXR94772.
- H+ + Phosphate + Cis-tetradec-7-enoyl-[acyl-carrier protein] (n-C14:1) => Acyl carrier protein + Tetradecanoyl-phosphate (n-C14:1) in the cytosol. Acyl-(acyl carrier protein):phosphate acyltransferase (C14:1), encoded by acpP [ECO103_1139] and plsX [ECO103_1135]. MetaNetX MNXR95397.
- H2O + Tetradecanoyl-phosphate (n-C14:1) => 2 H+ + Phosphate + Tetradecenoate (n-C14:1) in the cytosol. Acylphosphatase (C14:1), encoded by yccX [ECO103_1014]. MetaNetX MNXR95878.
- 2-Acyl-sn-glycero-3-phosphoethanolamine (n-C14:1) + ATP + Tetradecenoate (n-C14:1) => AMP + Phosphatidylethanolamine (ditetradec-7-enoyl, n-C14:1) + Diphosphate in the cytosol. 2-acyl-glycerophospho-ethanolamine acyltransferase (n-C14:1), encoded by aas [ECO103_3396]. MetaNetX MNXR94759.
- 2-Acyl-sn-glycero-3-phosphoglycerol (n-C14:1) + ATP + Tetradecenoate (n-C14:1) => AMP + Phosphatidylglycerol (ditetradec-7-enoyl, n-C14:1) + Diphosphate in the cytosol. 2-acyl-glycerophospho-glycerol acyltransferase (n-C14:1), encoded by aas [ECO103_3396]. MetaNetX MNXR94773.
- H+ + Palmitoyl-ACP (n-C16:0ACP) + Phosphate => Acyl carrier protein + Hexadecanoyl-phosphate (n-C16:0) in the cytosol. Acyl-(acyl carrier protein):phosphate acyltransferase (C16:0), encoded by acpP [ECO103_1139] and plsX [ECO103_1135]. MetaNetX MNXR95398.
- H2O + Hexadecanoyl-phosphate (n-C16:0) => 2 H+ + Hexadecanoate (n-C16:0) + Phosphate in the cytosol. Acylphosphatase (C16:0), encoded by yccX [ECO103_1014]. MetaNetX MNXR95879.
- 2-Acyl-sn-glycero-3-phosphoethanolamine (n-C16:0) + ATP + Hexadecanoate (n-C16:0) => AMP + Phosphatidylethanolamine (dihexadecanoyl, n-C16:0) + Diphosphate in the cytosol. 2-acyl-glycerophospho-ethanolamine acyltransferase (n-C16:0) (EC 2.3.1.40), encoded by aas [ECO103_3396]. MetaNetX MNXR94760.
- 2-Acyl-sn-glycero-3-phosphoglycerol (n-C16:0) + ATP + Hexadecanoate (n-C16:0) => AMP + Phosphatidylglycerol (dihexadecanoyl, n-C16:0) + Diphosphate in the cytosol. 2-acyl-glycerophospho-glycerol acyltransferase (n-C16:0), encoded by aas [ECO103_3396]. MetaNetX MNXR94774.
- H+ + Cis-hexadec-9-enoyl-[acyl-carrier protein] (n-C16:1) + Phosphate => Acyl carrier protein + Hexadecanoyl-phosphate (n-C16:1) in the cytosol. Acyl-(acyl carrier protein):phosphate acyltransferase (C16:1), encoded by acpP [ECO103_1139] and plsX [ECO103_1135]. MetaNetX MNXR95399.
- H2O + Hexadecanoyl-phosphate (n-C16:1) => 2 H+ + Hexadecenoate (n-C16:1) + Phosphate in the cytosol. Acylphosphatase (C16:1), encoded by yccX [ECO103_1014]. MetaNetX MNXR95880.
- 2-Acyl-sn-glycero-3-phosphoethanolamine (n-C16:1) + ATP + Hexadecenoate (n-C16:1) => AMP + Phosphatidylethanolamine (dihexadec-9enoyl, n-C16:1) + Diphosphate in the cytosol. 2-acyl-glycerophospho-ethanolamine acyltransferase (n-C16:1), encoded by aas [ECO103_3396]. MetaNetX MNXR94761.
- 2-Acyl-sn-glycero-3-phosphoglycerol (n-C16:1) + ATP + Hexadecenoate (n-C16:1) => AMP + Phosphatidylglycerol (dihexadec-9-enoyl, n-C16:1) + Diphosphate in the cytosol. 2-acyl-glycerophospho-glycerol acyltransferase (n-C16:1), encoded by aas [ECO103_3396]. MetaNetX MNXR94775.
- H+ + Octadecanoyl-ACP (n-C18:0ACP) + Phosphate => Acyl carrier protein + Octadecanoyl-phosphate (n-C18:0) in the cytosol. Acyl-(acyl carrier protein):phosphate acyltransferase (C18:0), encoded by acpP [ECO103_1139] and plsX [ECO103_1135]. MetaNetX MNXR95400.
- H2O + Octadecanoyl-phosphate (n-C18:0) => 2 H+ + Octadecanoate (n-C18:0) + Phosphate in the cytosol. Acylphosphatase (C18:0), encoded by yccX [ECO103_1014]. MetaNetX MNXR95881.
- 2-Acyl-sn-glycero-3-phosphoethanolamine (n-C18:0) + ATP + Octadecanoate (n-C18:0) => AMP + Phosphatidylethanolamine (dioctadecanoyl, n-C18:0) + Diphosphate in the cytosol. 2-acyl-glycerophospho-ethanolamine acyltransferase (n-C18:0) (EC 2.3.1.40), encoded by aas [ECO103_3396]. MetaNetX MNXR94762.
- 2-Acyl-sn-glycero-3-phosphoglycerol (n-C18:0) + ATP + Octadecanoate (n-C18:0) => AMP + Phosphatidylglycerol (dioctadecanoyl, n-C18:0) + Diphosphate in the cytosol. 2-acyl-glycerophospho-glycerol acyltransferase (n-C18:0), encoded by aas [ECO103_3396]. MetaNetX MNXR94776.
- H+ + Cis-octadec-11-enoyl-[acyl-carrier protein] (n-C18:1) + Phosphate => Acyl carrier protein + Octadecanoyl-phosphate (n-C18:1) in the cytosol. Acyl-(acyl carrier protein):phosphate acyltransferase (C18:1), encoded by acpP [ECO103_1139] and plsX [ECO103_1135]. MetaNetX MNXR95401.
- H2O + Octadecanoyl-phosphate (n-C18:1) => 2 H+ + Octadecenoate (n-C18:1) + Phosphate in the cytosol. Acylphosphatase (C18:1), encoded by yccX [ECO103_1014]. MetaNetX MNXR95882.
- 2-Acyl-sn-glycero-3-phosphoethanolamine (n-C18:1) + ATP + Octadecenoate (n-C18:1) => AMP + Phosphatidylethanolamine (dioctadec-11-enoyl, n-C18:1) + Diphosphate in the cytosol. 2-acyl-glycerophospho-ethanolamine acyltransferase (n-C18:1), encoded by aas [ECO103_3396]. MetaNetX MNXR94763.